A drug

Properties:
* Formula: C13H19NO2
* Exact mass: 221.1416
* Mol weight: 221.30

Efficacy:
* Antifungal

Name of this drug: Exalamide (JAN/INN)
KEGG drug D01585

Classification:
* Classification of Japanese OTC drugs > Agents for integumentary system > 58 Ringworm drugs
* Risk category of Japanese OTC drugs > Second-class OTC drugs > Inorganic and organic chemicals > Exalamide
* Rx-to-OTC switch list in Japan [br08314.html]

Cross-references:
* CAS: 53370-90-4
* PubChem: 7848648
* ChEBI: 31585
* LigandBox: D01585
* J-GLOBAL: J3.195J
